1-deoxy-D-xylulose 5-phosphate synthase (EC 2.2.1.7): catalytic mechanism

1-Deoxy-D-xylulose-5-phosphate synthase (DXS ) is a regulatory enzyme of the mevalonate-independent pathway involved in terpenoid biosynthesis. DXP synthase is a thiamine diphosphate-dependent enzyme related to transketolase and the pyruvate dehydrogenase E1-beta subunit. DXS is found in bacteria (gene:dxs) and plants (gene:CLA1) which catalyses the thiamine pyrophosphoate-dependent acyloin condensation reaction between carbon atoms 2 and 3 of pyruvate and glyceraldehyde 3-phosphate to yield 1-deoxy-D-xylulose-5-phosphate (DXP), a precursor in the biosynthetic pathway to isoprenoids, thiamine (vitamin B1), and pyridoxol (vitamin B6). DXS is evolutionary related to TK. This reaction is the first and rate limiting step of the mevalonate-independent pathway for the biosynthesis of isopentyl pyrophosphate, a process undertaken only in fungi, algae and bacteria. DXS differs from related thiamine diphosphate dependent enzymes by virtue of its domain arrangement: the active site is not situated on a chain interface, as seen in related enzymes, but instead resides between two domain faces within the same monomer of a homodimeric complex [PMID:17135236].
Reference protein: 1-deoxy-D-xylulose-5-phosphate synthase, dxs (Q9RUB5) of Deinococcus radiodurans (strain ATCC 13939 / DSM 20539 / JCM 16871 / CCUG 27074 / LMG 4051 / NBRC 15346 / NCIMB 9279 / VKM B-1422 / R1)
Reaction: pyruvate (CHEBI:15361) + D-glyceraldehyde 3-phosphate(2-) (CHEBI:59776) + hydron (CHEBI:15378) => carbon dioxide (CHEBI:16526) + 1-deoxy-D-xylulose 5-phosphate(2-) (CHEBI:57792)

Mechanism proposal 1 (rating 3 of 3): Glu373 deprotonates the N1 position of TDP. Charge delocalisation across the conjugated molecule results in concomitant deprotonation of the thiazole ring, activating the cofactor for the next steps in catalysis. The TDP carbanion, stabilised as an ylid, attacks the carbonyl of pyruvate forming a covalently bound intermediate. The oxyanion intermediate collapses to generate carbon dioxide and a TDP-enol intermediate. The carbanion attacks at the glyceraldehyde group to form a tetrahedral oxyanion intermediate. The tetrahedral intermediate collapses releasing the TDP ylid and 1-deoxy-D-xylulose 5-phosphate, the product which enters the isoprenoid biosynthesis pathway [PMID:19778006]. The cofactor is reprotonated to regenerate the active site.
Step 1. Glu373 deprotonates the N1 position of TDP. Charge delocalisation across the conjugated molecule results in concomitant deprotonation of the thiazole ring, activating the cofactor for the next steps in catalysis. The ionisation of TDP is fast compared to enzymatic turnover, and is therefore not rate determining [PMID:19476486].
Step 2. The TDP carbanion, stabilised as an ylid, attacks the carbonyl of pyruvate forming a covalently bound intermediate.
Step 3. The oxyanion intermediate collapses to generate carbon dioxide and a TDP-enol intermediate.
Step 4. The carbanion attacks at the glyceraldehyde group to form a tetrahedral oxyanion intermediate. Electron delocalisation across the thiazole ring allows for several resonance structures.
Step 5. The tetrahedral intermediate collapses releasing the TDP ylid and 1-deoxy-D-xylulose 5-phosphate, the product which enters the isoprenoid biosynthesis pathway [PMID:19778006].
Step 6. The cofactor is reprotonated.
Step 7. The cofactor is reprotonated in an inferred return step.
Chemical components: bimolecular nucleophilic addition, elimination (not covered by the Ingold mechanisms), native state of cofactor regenerated, inferred reaction step, overall product formed, native state of enzyme regenerated, charge delocalisation, unimolecular elimination by the conjugate base, intermediate collapse, cofactor used, overall reactant used, intermediate formation, proton transfer, intramolecular elimination
References: Revealing Substrate Promiscuity of 1-Deoxy-d-xylulose 5-Phosphate Synthase (PMID:19778006); Reaction mechanisms of thiamin diphosphate enzymes: new insights into the role of a conserved glutamate residue (PMID:19476486); The Structural and Biochemical Foundations of Thiamin Biosynthesis (PMID:19348578); Crystal Structure of 1-Deoxy-D-xylulose 5-Phosphate Synthase, a Crucial Enzyme for Isoprenoids Biosynthesis (PMID:17135236); The Methylerythritol Phosphate Pathway to Isoprenoids. (PMID:27995802)

Catalytic residues:
- Lys289 (Lys289 in PDB 2o1x chain A, CATH 3.40.50.970): electrostatic stabiliser
- Glu373 (Glu373 in PDB 2o1x chain A, CATH 3.40.50.970): activator, electrostatic stabiliser, hydrogen bond acceptor, hydrogen bond donor, proton acceptor, proton donor
- Arg401 (Arg401 in PDB 2o1x chain A, CATH 3.40.50.970): electrostatic stabiliser, hydrogen bond donor
